A compound

## Properties
* Formula: C18H18N6O5S2
* Exact mass: 462.0780
* Mol weight: 462.51

The compound described above: Cefamandole
KEGG compound C06879

## Comment
* Same as: D02344

## Cross-references
* CAS: 34444-01-4
* PubChem: 9096
* ChEBI: 3480
* PDB-CCD: SMX[PDBj]
* NIKKAJI: J17.432G
